SynGO synapse annotation of Rtn4r
Organism: Mus musculus
Type: Gene Ontology causal activity model
Rationale: Figure 4: using light microscopy and software assistance to categorized and count dendritic spines, authors observed that NgR1 (Nogo receptor-1, gene RTN4R) overexpression limits the number of mature mushroom spines in-vivo in neurons from frontal association cortex, the cingulate cortex, and nucleus accumbens regions of mouse brains.. Experimental description: result text: "In the frontal association cortex, we found that the apical dendrites of pyramidal neurons had significantly lower spine densities in NgR1 overexpressing mice compared with control mice (Fig. 4A, genotype P = 0.003)."

Annotated activities:
1. activity of Rtn4r [microscopy, over expression analysis: PMID 26838771]
   part of: regulation of synapse assembly (occurs in glutamatergic synapse (part of forebrain)) [PMID 26838771]

2. activity of Rtn4r [microscopy, over expression analysis: PMID 26838771]
   part of: regulation of synapse assembly (occurs in glutamatergic synapse (part of cerebral cortex)) [PMID 26838771]

Gene products: Rtn4r